MNXR162385: reaction in the MetaNetX namespace

Reaction: 1000 2-acyl-sn-glycero-3-phosphoserine + 41 Beta hydroxy dodecanoic acid + 15 Decanoic acid + 48 Dodecanoic acid + 17 Heptadecanoic acid + 16 Heptadecenoic acid + 281 Hexadecanoic acid + 192 Hexadecenoic acid + 8 Octadecanoic acid + 375 Octadecenoic acid + 3 Pentadecanoic acid + 3 Tetradecanoic acid = 1000 Phosphatidylserine (dihexadecanoyl, n-C16:0)
Not balanced or not checked.
Compounds:
- 2-acyl-sn-glycero-3-phosphoserine (MNXM1092531; biggM:agps23)
- Beta hydroxy dodecanoic acid (MNXM1092603; biggM:bhdodec)
- Decanoic acid (MNXM1092834; biggM:decacid)
- Dodecanoic acid (MNXM1092907; biggM:dodecacid)
- Heptadecanoic acid (MNXM1093151; biggM:hepadecacid)
- Heptadecenoic acid (MNXM1093154; biggM:hepedecacid)
- Hexadecanoic acid (MNXM1093159; biggM:hexadecacid)
- Hexadecenoic acid (MNXM1093163; biggM:hexedecacid)
- Octadecanoic acid (MNXM1093478; biggM:octadecacid)
- Octadecenoic acid (MNXM1093483; biggM:octedecacid)
- Pentadecanoic acid (MNXM1093931; biggM:pendecacid)
- Tetradecanoic acid (MNXM1094280; biggM:tetdecacid)
- Phosphatidylserine (dihexadecanoyl, n-C16:0) (MNXM734047; biggM:ps160), C38H72NO10P, charge -2, SMILES CCCCCCCCCCCCCCCC(=O)OCC(COP(=O)([O-])OCCNC(=O)[O-])OC(=O)CCCCCCCCCCCCCCC

The same reaction in each source database:
- BiGG PSPHL: 0.015 Decanoic acid + 0.048 Dodecanoic acid + 0.003 Tetradecanoic acid + 0.003 Pentadecanoic acid + 0.281 Hexadecanoic acid + 0.192 Hexadecenoic acid + 0.017 Heptadecanoic acid + 0.016 Heptadecenoic acid + 0.008 Octadecanoic acid + 0.375 Octadecenoic acid + 0.041 Beta hydroxy dodecanoic acid + 2-acyl-sn-glycero-3-phosphoserine = Phosphatidylserine (dihexadecanoyl, n-C16:0)
